Curated chemical-gene interactions, Comparative Toxicogenomics Database
Organism: Homo sapiens

The compound results in increased expression of protein:
- CCL4 (PMID 18353026)

Compound: Benzocaine (MeSH D001566)
